MNXR118035: RXN-13347.c

Reaction: CO2 (MNXM13) + proviolacein (MNXM98919) + H2O (WATER) = H(+) (MNXM1) + O2 (MNXM735438) + protoviolaceinate (MNXM97338)
Mass and charge balanced.
Compounds:
- CO2 (MNXM13; chebi:16526), CO2, charge 0, SMILES O=C=O
- proviolacein (MNXM98919; chebi:131916), C20H13N3O2, charge 0, SMILES O=C1N=C(C2=CNC3=C2C=C(O)C=C3)C=C1C1=CNC2=C1C=CC=C2
- H2O (WATER; mnx:WATER), H2O, charge 0, SMILES [H]O[H]
- H(+) (MNXM1; mnx:PROTON), H, charge 1, SMILES [H+]
- O2 (MNXM735438; chebi:15379), O2, charge 0, SMILES O=O
- protoviolaceinate (MNXM97338; chebi:90898), C21H14N3O3, charge -1, SMILES O=C([O-])C1=C(C2=CNC3=C2C=CC=C3)C=C(C2=CNC3=C2C=C(O)C=C3)N1
EC numbers: 1.14.13.217 (protodeoxyviolaceinate monooxygenase)

The same reaction in each source database:
- MetaCyc RXN-13347: protoviolaceinate + dioxygen + H+ => proviolacein + CO2 + H2O
- Rhea 49756: protoviolaceinate + O2 + H(+) = proviolacein + CO2 + H2O
- ModelSEED rxn23608 (RXN-13347.c): O2 + H+ + protoviolaceinate = H2O + CO2 + proviolacein
